Reaction: C70 Medium chain length phenyl Polyhydroxyalkanoate (MNXM1092053) + CoA (MNXM727276) = Pre existent Polyhydroxyalkanoate granule (MNXM1092425) + 3 Hydroxyphenylheptanoyl CoA (MNXM1092456)
Not balanced or not checked.
Compounds:
- C70 Medium chain length phenyl Polyhydroxyalkanoate (MNXM1092053; biggM:C70pPHA)
- CoA (MNXM727276; chebi:57287), C21H32N7O16P3S, charge -4, SMILES CC(C)(COP(=O)([O-])OP(=O)([O-])OC[C@H]1O[C@@H](N2C=NC3=C2N=CN=C3N)[C@H](O)[C@@H]1OP(=O)([O-])[O-])[C@@H](O)C(=O)NCCC(=O)NCCS
- Pre existent Polyhydroxyalkanoate granule (MNXM1092425; biggM:PHAg)
- 3 Hydroxyphenylheptanoyl CoA (MNXM1092456; biggM:R_3hphpcoa)

The same reaction in each source database:
- BiGG: Coenzyme A + C70 Medium chain length phenyl Polyhydroxyalkanoate = Pre existent Polyhydroxyalkanoate granule + 3 Hydroxyphenylheptanoyl CoA

Names: Poly 3 hydroxyalkanoate polymerase R 3 Hydroxyphenylheptanoyl CoA

Source identifiers: BiGG PHAPCP70
MetaNetX MNXR160625
